Saquinavir
Canis lupus familiaris, Comparative Toxicogenomics Database, MeSH D019258

Interactions in context:
- ABCC2 protein affects the transport of Saquinavir (PMID 12702717)
